MNXR161924: Phospholipid: diacylglycerol acyltransferase (16:0/20:5(5Z,8Z,11Z,14Z,17Z)/20:5(5Z,8Z,11Z,14Z,17Z))

Reaction: 1,2-Diacyl-sn-glycerol(16:0/20:5(5Z,8Z,11Z,14Z,17Z)) + Phosphatidylethanolamine(16:0/20:5(5Z,8Z,11Z,14Z,17Z)) = Triacylglycerol (16:0/20:5(5Z,8Z,11Z,14Z,17Z)/20:5(5Z,8Z,11Z,14Z,17Z)) + 1-hexadecanoyl-sn-glycero-3-phosphoethanolamine
Not balanced or not checked.
Compounds:
- 1,2-Diacyl-sn-glycerol(16:0/20:5(5Z,8Z,11Z,14Z,17Z)) (MNXM1091517; biggM:12dgr160205n3)
- Phosphatidylethanolamine(16:0/20:5(5Z,8Z,11Z,14Z,17Z)) (MNXM1093853; biggM:pe160205n3)
- Triacylglycerol (16:0/20:5(5Z,8Z,11Z,14Z,17Z)/20:5(5Z,8Z,11Z,14Z,17Z)) (MNXM1094184; biggM:tag160205n3205n3)
- 1-hexadecanoyl-sn-glycero-3-phosphoethanolamine (MNXM32511; chebi:73004), C21H44NO7P, charge 0, SMILES CCCCCCCCCCCCCCCC(=O)OC[C@@H](O)COP(=O)([O-])OCC[NH3+]

The same reaction in each source database:
- BiGG PLDAGAT_PALM_EPA_EPA_PE_10_c (Phospholipid: diacylglycerol acyltransferase (16:0/20:5(5Z,8Z,11Z,14Z,17Z)/20:5(5Z,8Z,11Z,14Z,17Z))): 1-Acyl-sn-glycero-3-phosphoethanolamine (n-C16:0) + Triacylglycerol (16:0/20:5(5Z,8Z,11Z,14Z,17Z)/20:5(5Z,8Z,11Z,14Z,17Z)) = 1,2-Diacyl-sn-glycerol(16:0/20:5(5Z,8Z,11Z,14Z,17Z)) + Phosphatidylethanolamine(16:0/20:5(5Z,8Z,11Z,14Z,17Z))
